Automatic matches of the figure's words to Homo sapiens gene names (unchecked): AR, RHO, ACD

Caption: In addition to apoptosis, AR may also regulate other kinds of cell death. Such as: ①AR enhances entosis through Rho/ROCK pathway; ②AR promotes anoikis through MAPK/ERK pathway; ③AR suppresses necrosis through TNFa/FasL and NF-kB pathway; ④ AR suppresses ACD via p62 and Grp78/Bip.
Paper: Androgen Receptor (AR) Positive vs Negative Roles in Prostate Cancer Cell Deaths including Apoptosis, Anoikis, Entosis, Necrosis and Autophagic Cell Death. Simeng Wen, et al. Cancer Treat Rev. ;40(1):10.1016/j.ctrv.2013.07.008. PMC3833078, F3
Pathway figure: In addition to apoptosis, AR may also regulate other kinds of cell death
